Reaction: 5-phospho-alpha-D-ribose 1-diphosphate + NH4(+) + H2O = diphosphate + 5-phospho-beta-D-ribosylamine
Not balanced or not checked.

The same reaction in each source database:
- SABIO-RK: H2O + NH3 + 5-Phospho-alpha-D-ribose 1-diphosphate = Diphosphate + 5-Phospho-beta-D-ribosylamine

Names: amidophosphoribosyltransferase
EC numbers: 2.4.2.14 (amidophosphoribosyltransferase)
Source identifiers: SABIO-RK 10084
MetaNetX MNXR129426
